C1b-C8x:*-*:C1b+C5a-C8y+C8y; C1b-C8y:*-C8y:C1b+C5a-C8x+C6a; C5a-C6a:S2a+*-*+O6a:C1b+O5a-C8y+O6a; C5a-C8y:*-*:C1b+C8y+O5a-C8x+C8y+O1a; C6a-C8y:O6a+*-*+C8y:C8y+O6a-C8y+O1a; O6a-O6a:C6a+*-*+C6a:*-*
KEGG reaction class RC01089 (atom-type changes at the reaction centre, the different atoms and the matched atoms)

[Substrate-product pairs]
2-Succinylbenzoyl-CoA / 1,4-Dihydroxy-2-naphthoate

[Reactions]
2-Succinylbenzoyl-CoA <=> 1,4-Dihydroxy-2-naphthoate + CoA (R04150)
